Medical Therapies with Adult Stem/Progenitor Cells (MSCs): A Backward Journey from Dramatic Results in Vivo to the Cellular and Molecular Explanations
Medical Therapies with Adult Stem/Progenitor Cells (MSCs): A Backward Journey from Dramatic Results in Vivo to the Cellular and Molecular Explanations. Darwin J. Prockop, et al. J Cell Biochem. ;113(5):1460-1469. PMC4147853, F4

① Zymosan activated NF-κB signaling in resident macrophages via toll-like receptor 2 (TLR2). ② Activation of the NF-κB signaling pathway increased the production of pro-inflammatory cytokines to initiate the cascade of pro-inflammatory cytokines that was amplified by mesothelial cells and other cells of the peritoneum. ③ The pro-inflammatory cytokines also activated the hMSCs to secrete TSG-6. ④ TSG-6 decreased TLR2/NF-κB signaling in the resident macrophages through a direct interaction with CD44 or in a complex with hyaluronan. The amplification of the pro-inflammatory signals by mesothelial cells to recruit neutrophils was modulated by a negative feedback loop introduced by hMSCs and TSG-6.Reprinted with permission from the American Society of Hematology ().

Automatic matches of the figure's words to Homo sapiens gene names (unchecked): TNFAIP6, IL6, CXCL8, MSC, TNF, KIR3DL1, CD4, NFKB1
